An enzyme

Reaction
* acetyl-CoA + malonyl-CoA = acetoacetyl-CoA + CoA + CO2

Reactions in KEGG
* Acetyl-CoA + Malonyl-CoA <=> Acetoacetyl-CoA + CoA + CO2 (R09527)

Substrates
* acetyl-CoA; malonyl-CoA

Products
* acetoacetyl-CoA; CoA; CO2

This enzyme is acetoacetyl-CoA synthase.
EC 2.3.1.194
Class: Transferases > Acyltransferases > Transferring groups other than aminoacyl groups
Systematic name: acetyl-CoA:malonyl-CoA C-acetyltransferase (decarboxylating)
Also called: NphT7

Comment
* The enzyme from the soil bacterium Streptomyces sp. CL190 produces acetoacetyl-CoA to be used for mevalonate production via the mevalonate pathway. Unlike the homologous EC 2.3.1.180 (beta-ketoacyl-[acyl-carrier-protein] synthase III), this enzyme does not accept malonyl-[acyl-carrier-protein] as a substrate.

Orthologs
* acetoacetyl-CoA synthase (nphT7, K21378)

History
* EC 2.3.1.194 created 2011

References
* Okamura E et al. Unprecedented acetoacetyl-coenzyme A synthesizing enzyme of the thiolase superfamily involved in the mevalonate pathway. Proc Natl Acad Sci U S A 107:11265-70 (2010) PMID:20534558
